Candidate Homo sapiens genes, from OCR of the figure and alias matching: LCT, PAEP, PREP, PTPN22, MAL, MRTFA, TIRAP, GUCY2C, CIT, DHDDS, CA2, SLC25A20, DECR1, ABL2, RERE, NEUROG1, TYR

Caption: We detected the black-highlighted metabolites at higher levels in the mutant (GDH1 deleted, GDH2 over-expressed). In contrast, the grey metabolites were detected at lower levels and significant P values. Continuous arrows indicate one-step reaction, and broken arrows indicate multiple biochemical reactions. The numbers indicate the reaction steps in the pathway.
Paper: High-throughput metabolic state analysis: the missing link in integrated functional genomics of yeasts. Silas G. Villas-Bôas, et al. Biochem J. 2005 Jun 1;388(Pt 2):669-677. PMC1138975, SF2
Pathway figure: High-throughput metabolic state analysis: the missing link in integrated functional genomics of yeasts
